# geranylgeranyl reductase
KEGG reaction R02063

## Equation
Geranylgeranyl diphosphate + 3 H+ + 3 NADPH <=> Phytyl diphosphate + 3 NADP+

## Compounds
NADPH (C00005, C21H30N7O17P3)
NADP+ (C00006, C21H29N7O17P3)
H+ (C00080, H)
Geranylgeranyl diphosphate (C00353, C20H36O7P2)
Phytyl diphosphate (C05427, C20H42O7P2)

## Substrate-product pairs
NADPH / NADP+ (RC00001)
Geranylgeranyl diphosphate / Phytyl diphosphate (RC01823)

## Pathways
Terpenoid backbone biosynthesis (map00900)
Metabolic pathways (map01100)
Biosynthesis of secondary metabolites (map01110)

## Enzymes
geranylgeranyl diphosphate reductase (EC 1.3.1.83)

## Orthologs
geranylgeranyl diphosphate/geranylgeranyl-bacteriochlorophyllide a reductase (chlP, bchP, K10960): Arabidopsis AT1G74470

## Comment
three-step reaction (see R08754+R08755+R08756)
